ZC3H4: pathway-derived functional interactions
Reactome functional interaction network. Organism: Homo sapiens.

ZC3H4 is acted on by [expression control] JUN.
ZC3H4 is functionally linked, without direction, to [same complex, shared input] C1D, DIS3, EXOSC1, EXOSC10, EXOSC2, EXOSC3, EXOSC4, EXOSC5, EXOSC6, EXOSC7, EXOSC8, EXOSC9, MPHOSPH6, MTREX, RBM7, ZCCHC8.
ZC3H4 is functionally linked, without direction, to [same complex] NCBP1, NCBP2, SRRT, WDR82.